MNXR178171: NARLX-RXN.c

Reaction: NARL-MONOMER (MNXM588040) + PHOSPHO-NARX (MNXM680538) = NARX-MONOMER (MNXM588043) + PHOSPHO-NARL (MNXM680535)
Not balanced or not checked.

The same reaction in each source database:
- ModelSEED rxn28027 (NARLX-RXN.c): NARL-MONOMER + PHOSPHO-NARX = NARX-MONOMER + PHOSPHO-NARL
